A lipid-related gene of Homo sapiens (LIPID MAPS Proteome Database).

Cofactor: Name=Ca(2+); Xref=ChEBI
Function: May mediate accelerated ATP-independent bidirectional transbilayer migration of phospholipids upon binding calcium ions that results in a loss of phospholipid asymmetry in the plasma membrane. May play a central role in the initiation of fibrin clot formation, in the activation of mast cells and in the recognition of apoptotic and injured cells by the reticuloendothelial system.
Similarity: Belongs to the phospholipid scramblase family.
Subcellular Location: Membrane ; Single-pass type II membrane protein .
Subunit: Interacts with PDCD6.
Tissue Specificity: Expressed in heart, brain, placenta, lung, liver, kidney, pancreas, spleen, thymus, prostate, testis, uterus, small intestine and colon. Not detected in peripheral blood lymphocytes.
GO function: calcium ion binding (NAS); CD4 receptor binding (IPI); enzyme binding (IPI); phospholipid scramblase activity (NAS)
GO process: rotCextracellular vesicular exosome (IDA); cellular response to lipopolysaccharide (IEA); phospholipid scrambling (NAS)
GO component: integral component of membrane (IEA); plasma membrane (IDA)
Domains: Scramblase

Name of this entry: PLSCR4, phospholipid scramblase 4 (Homo sapiens).